AREGB
Organism: Mus musculus

Receptors in cell-cell communication lists:
1. Egfr (Epidermal growth factor receptor): listed by Yuzwa 2016